A mathematical model

Component membrane
  values: V = -84.624 mV, R = 8314.5 gas constant units, T = 310 kelvin, F = 96845 faradays constant units, Cm = 0.01 uF per mm2, stimPeriod = 1000 ms, stimDuration = 2 ms, stimCurrent = 0.5 uA per mm2
  dV_dt = (I_st - (i_Na + i_Ca_L + i_K + i_K1 + i_Kp + i_NaCa + i_p_Ca + i_Na_b + i_Ca_b + i_NaK + i_ns_Ca)) / Cm
  I_st = {stimCurrent if rem(time, stimPeriod) < stimDuration; otherwise 0}
  d(V)/dtime = dV_dt
Component fast_sodium_current
  values: g_Na = 0.16 mS per mm2
  i_Na = g_Na * m^3 * h * j * (V - E_Na)
  E_Na = R * T / F * ln(Nao / Nai)
Component fast_sodium_current_m_gate
  values: m = 0
  alpha_m = 0.32 * (V + 47.13) / (1 - exp((-0.1) * (V + 47.13)))
  beta_m = 0.08 * exp((-V) / 11)
  d(m)/dtime = alpha_m * (1 - m) - beta_m * m
Component fast_sodium_current_h_gate
  values: h = 1
  alpha_h = {0.135 * exp((80 + V) / (-6.8)) if V < -40; otherwise 0}
  beta_h = {3.56 * exp(0.079 * V) + 310000 * exp(0.35 * V) if V < -40; otherwise 1 / (0.13 * (1 + exp((V + 10.66) / (-11.1))))}
  d(h)/dtime = alpha_h * (1 - h) - beta_h * h
Component fast_sodium_current_j_gate
  values: j = 1
  alpha_j = {((-127140) * exp(0.2444 * V) - 3.474e-05 * exp((-0.04391) * V)) * (V + 37.78) / (1 + exp(0.311 * (V + 79.23))) if V < -40; otherwise 0}
  beta_j = {0.1212 * exp((-0.01052) * V) / (1 + exp((-0.1378) * (V + 40.14))) if V < -40; otherwise 0.3 * exp((-2.535e-07) * V) / (1 + exp((-0.1) * (V + 32)))}
  d(j)/dtime = alpha_j * (1 - j) - beta_j * j
Component L_type_Ca_channel
  values: gamma_Nai = 0.75, gamma_Nao = 0.75, gamma_Ki = 0.75, gamma_Ko = 0.75, P_Ca = 5.4e-06 mm per ms, P_Na = 6.75e-09 mm per ms, P_K = 1.93e-09 mm per ms, gamma_Cai = 1, gamma_Cao = 0.34
  i_CaCa = open_prob * I_CaCa
  i_CaNa = open_prob * I_CaNa
  i_CaK = open_prob * I_CaK
  I_CaCa = P_Ca * driving_term_ghk_Ca
  I_CaNa = P_Na * driving_term_ghk_Na
  I_CaK = P_K * driving_term_ghk_K
  i_Ca_L = P_Ca * driving_term_ghk * open_prob
  open_prob = d * f * f_Ca
  driving_term_ghk = (I_CaCa + I_CaK + I_CaNa) / P_Ca
  driving_term_ghk_Ca = 2^2 * V * F^2 / (R * T) * (gamma_Cai * Cai * exp(2 * V * F / (R * T)) - gamma_Cao * Cao) / (exp(2 * V * F / (R * T)) - 1)
  driving_term_ghk_Na = 1^2 * V * F^2 / (R * T) * (gamma_Nai * Nai * exp(1 * V * F / (R * T)) - gamma_Nao * Nao) / (exp(1 * V * F / (R * T)) - 1)
  driving_term_ghk_K = 1^2 * V * F^2 / (R * T) * (gamma_Ki * Ki * exp(1 * V * F / (R * T)) - gamma_Ko * Ko) / (exp(1 * V * F / (R * T)) - 1)
Component L_type_Ca_channel_d_gate
  values: d = 0
  alpha_d = d_infinity / tau_d
  d_infinity = 1 / (1 + exp((-(V + 10)) / 6.24))
  tau_d = d_infinity * (1 - exp((-(V + 10)) / 6.24)) / (0.035 * (V + 10))
  beta_d = (1 - d_infinity) / tau_d
  d(d)/dtime = alpha_d * (1 - d) - beta_d * d
Component L_type_Ca_channel_f_gate
  values: f = 1
  alpha_f = f_infinity / tau_f
  f_infinity = 1 / (1 + exp((V + 35.06) / 8.6)) + 0.6 / (1 + exp((50 - V) / 20))
  tau_f = 1 / (0.0197 * exp(-(0.0337 * (V + 10))^2) + 0.02)
  beta_f = (1 - f_infinity) / tau_f
  d(f)/dtime = alpha_f * (1 - f) - beta_f * f
Component L_type_Ca_channel_f_Ca_gate
  values: Km_Ca = 0.0006 mM
  f_Ca = 1 / (1 + (Cai / Km_Ca)^2)
Component time_dependent_potassium_current
  values: g_K_max = 0.00282 mS per mm2, PR_NaK = 0.01833
  g_K = g_K_max * sqrt(Ko / 5.4)
  E_K = R * T / F * ln((Ko + PR_NaK * Nao) / (Ki + PR_NaK * Nai))
  i_K = g_K * X^2 * Xi * (V - E_K)
Component time_dependent_potassium_current_X_gate
  values: X = 0
  alpha_X = 7.19e-05 * (V + 30) / (1 - exp((-0.148) * (V + 30)))
  beta_X = 0.000131 * (V + 30) / (-1 + exp(0.0687 * (V + 30)))
  d(X)/dtime = alpha_X * (1 - X) - beta_X * X
Component time_dependent_potassium_current_Xi_gate
  Xi = 1 / (1 + exp((V - 56.26) / 32.1))
Component time_independent_potassium_current
  values: g_K1_max = 0.0075 mS per mm2
  g_K1 = g_K1_max * sqrt(Ko / 5.4)
  E_K1 = R * T / F * ln(Ko / Ki)
  i_K1 = g_K1 * K1_infinity * (V - E_K1)
Component time_independent_potassium_current_K1_gate
  alpha_K1 = 1.02 / (1 + exp(0.2385 * (V - E_K1 - 59.215)))
  beta_K1 = (0.49124 * exp(0.08032 * (V + 5.476 - E_K1)) + exp(0.06175 * (V - (E_K1 + 594.31)))) / (1 + exp((-0.5143) * (V - E_K1 + 4.753)))
  K1_infinity = alpha_K1 / (alpha_K1 + beta_K1)
Component plateau_potassium_current
  values: g_Kp = 0.000183 mS per mm2
  E_Kp = E_K1
  Kp = 1 / (1 + exp((7.488 - V) / 5.98))
  i_Kp = g_Kp * Kp * (V - E_Kp)
Component sarcolemmal_calcium_pump
  values: K_mpCa = 0.0005 mM, I_pCa = 0.0115 uA per mm2
  i_p_Ca = I_pCa * Cai / (K_mpCa + Cai)
Component sodium_background_current
  values: g_Nab = 1.41e-05 mS per mm2
  E_NaN = E_Na
  i_Na_b = g_Nab * (V - E_NaN)
Component calcium_background_current
  values: g_Cab = 3.016e-05 mS per mm2
  E_CaN = R * T / (2 * F) * ln(Cao / Cai)
  i_Ca_b = g_Cab * (V - E_CaN)
Component sodium_potassium_pump
  values: I_NaK = 0.015 uA per mm2, K_mNai = 10 mM, K_mKo = 1.5 mM
  f_NaK = 1 / (1 + 0.1245 * exp((-0.1) * V * F / (R * T)) + 0.0365 * sigma * exp((-V) * F / (R * T)))
  sigma = 1 / 7 * (exp(Nao / 67.3) - 1)
  i_NaK = I_NaK * f_NaK * 1 / (1 + (K_mNai / Nai)^1.5) * Ko / (Ko + K_mKo)
Component non_specific_calcium_activated_current
  values: P_ns_Ca = 1.75e-09 mm per ms, K_m_ns_Ca = 0.0012 mM
  EnsCa = R * T / F * ln((Ko + Nao) / (Ki + Nai))
  Vns = V - EnsCa
  i_ns_Na = I_ns_Na * 1 / (1 + (K_m_ns_Ca / Cai)^3)
  i_ns_K = I_ns_K * 1 / (1 + (K_m_ns_Ca / Cai)^3)
  i_ns_Ca = i_ns_Na + i_ns_K
  I_ns_Na = P_ns_Ca * 1^2 * Vns * F^2 / (R * T) * (gamma_Nai * Nai * exp(1 * Vns * F / (R * T)) - gamma_Nao * Nao) / (exp(1 * Vns * F / (R * T)) - 1)
  I_ns_K = P_ns_Ca * 1^2 * Vns * F^2 / (R * T) * (gamma_Ki * Ki * exp(1 * Vns * F / (R * T)) - gamma_Ko * Ko) / (exp(1 * Vns * F / (R * T)) - 1)
Component Na_Ca_exchanger
  values: K_NaCa = 20 uA per mm2, K_mNa = 87.5 mM, K_mCa = 1.38 mM, K_sat = 0.1, eta = 0.35
  i_NaCa = K_NaCa * 1 / (K_mNa^3 + Nao^3) * 1 / (K_mCa + Cao) * 1 / (1 + K_sat * exp((eta - 1) * V * F / (R * T))) * (exp(eta * V * F / (R * T)) * Nai^3 * Cao - exp((eta - 1) * V * F / (R * T)) * Nao^3 * Cai)
Component calcium_fluxes_in_the_SR
  values: G_rel_max = 60 per ms, tau_on = 2 ms, tau_off = 2 ms, t_CICR = 0 ms, tau_tr = 180 ms, K_mrel = 0.0008 mM, K_mup = 0.00092 mM, I_up = 0.005 mM per ms, Ca_NSR_max = 15 mM, delta_Ca_i2 = 0 mM, delta_Ca_ith = 0.00018 mM
  i_rel = G_rel * (Ca_JSR - Cai)
  G_rel = G_rel_peak * (delta_Ca_i2 - delta_Ca_ith) / (K_mrel + delta_Ca_i2 - delta_Ca_ith) * (1 - exp((-t_CICR) / tau_on)) * exp((-t_CICR) / tau_off)
  G_rel_peak = {0 if delta_Ca_i2 < delta_Ca_ith; otherwise G_rel_max}
  i_up = I_up * Cai / (Cai + K_mup)
  i_leak = K_leak * Ca_NSR
  K_leak = I_up / Ca_NSR_max
  i_tr = (Ca_NSR - Ca_JSR) / tau_tr
Component ionic_concentrations
  values: Nai = 10 mM, Nao = 140 mM, Cai = 0.00012 mM, Cao = 1.8 mM, Ki = 145 mM, Ko = 5.4 mM, Ca_JSR = 1.8 mM, Ca_NSR = 1.8 mM, Am = 200 per mm, V_myo = 0.68, V_JSR = 0.0048, V_NSR = 0.0552
  d(Nai)/dtime = (-(i_Na + i_CaNa + i_Na_b + i_ns_Na + i_NaCa * 3 + i_NaK * 3)) * Am / (V_myo * F)
  d(Cai)/dtime = (-(i_CaCa + i_p_Ca + i_Ca_b - i_NaCa)) * Am / (2 * V_myo * F) + i_rel * V_JSR / V_myo + (i_leak - i_up) * V_NSR / V_myo
  d(Ki)/dtime = (-(i_CaK + i_K + i_K1 + i_Kp + i_ns_K + (-i_NaK) * 2)) * Am / (V_myo * F)
  d(Ca_JSR)/dtime = -(i_rel - i_tr * V_NSR / V_JSR)
  d(Ca_NSR)/dtime = -(i_leak + i_tr - i_up)

This is A dynamic model of the cardiac ventricular action potential. I. Simulations of ionic currents and concentration changes (CellML model, repository CardiacModelling/ical-model-review).

Publication: PMID 7514509

This CellML model has been written to be compatible with CMISS. Alone it cannot be run and a new version will have to be created.
ABSTRACT: A mathematical model of the cardiac ventricular action potential is presented. In our previous work, the membrane Na+ current and K+ currents were formulated. The present article focuses on processes that regulate intracellular Ca2+ and depend on its concentration. The model presented here for the mammalian ventricular action potential is based mostly on the guinea pig ventricular cell. However, it provides the framework for modeling other types of ventricular cells with appropriate modifications made to account for species differences. The following processes are formulated: Ca2+ current through the L-type channel (ICa), the Na(+)-Ca2+ exchanger, Ca2+ release and uptake by the sarcoplasmic reticulum (SR), buffering of Ca2+ in the SR and in the myoplasm, a Ca2+ pump in the sarcolemma, the Na(+)-K+ pump, and a nonspecific Ca(2+)-activated membrane current. Activation of ICa is an order of magnitude faster than in previous models. Inactivation of ICa depends on both the membrane voltage and [Ca2+]i. SR is divided into two subcompartments, a network SR (NSR) and a junctional SR (JSR). Functionally, Ca2+ enters the NSR and translocates to the JSR following a monoexponential function. Release of Ca2+ occurs at JSR and can be triggered by two different mechanisms, Ca(2+)-induced Ca2+ release and spontaneous release. The model provides the basis for the study of arrhythmogenic activity of the single myocyte including afterdepolarizations and triggered activity. It can simulate cellular responses under different degrees of Ca2+ overload. Such simulations are presented in our accompanying article in this issue of Circulation Research.
The original paper reference is cited below:
A dynamic model of the cardiac ventricular action potential. I. Simulations of ionic currents and concentration changes, Ching-hsing Luo and Yoram Rudy, 1994, Circulation Research, 74, 1071-1097. PubMed ID: 7514509